MNXR196910: reaction in the MetaNetX namespace

Reaction: preandiloid B + Acceptor = preandiloid C + a reduced two electron carrier
Not balanced or not checked.

The same reaction in each source database:
- ModelSEED rxn45055: Acceptor + preandiloid B = Donor-H2 + preandiloid C
